# beta-alanine degradation protein BauB
KEGG ortholog K21700
Symbol: bauB

## Genes in model organisms
* Pseudomonas aeruginosa PAO1: PA0131
